# LtbR regulon

Organism: Mycobacterium marinum M
Source: RegPrecise 3
Regulator type: Transcription factor
Regulation mode: repressor
Size: 3 genes in 2 operons
Method: comparative genomics reconstruction; positions are relative to the first gene's start codon

Regulated operons:
Operon leuC-leuD
  Sites: TGTCTCACAAGGAGATACT at -90 (score 4.9); CGTCTCGTATTATGAGATG at -69 (score 5.5)
  leuC (MMAR_1726): 3-isopropylmalate dehydratase large subunit (EC 4.2.1.33)
  leuD (MMAR_1727): 3-isopropylmalate dehydratase small subunit (EC 4.2.1.33)
Operon ltbR
  Sites: CATCTCATAATACGAGACG at -32 (score 5.5); AGTATCTCCTTGTGAGACA at -11 (score 4.9)
  ltbR (MMAR_1725): Leucine and tryptophan biosynthesis transcriptional regulator LtbR, IclR family

Biological process: Leucine biosynthesis
Regulator family: IclR
Regulator locus tag: MMAR_1725
Regulog: LtbR - Mycobacteriaceae
